Relations of Homo sapiens TRAPPC11 in Comparative Toxicogenomics Database, through Pathway Commons
This database curates links between chemicals and genes. Its gene-to-gene pairs are inferred by rule, often only because both genes are linked to the same chemical, so the cited papers may not show a direct effect.

TRAPPC11 has its expression controlled by NOG [PMID 27188386].
TRAPPC11 is affected by (-)-epigallocatechin 3-gallate [PMID 22079256]; Lactic Acid [PMID 30851411]; acrolein [PMID 32699268]; alpha-pinene [PMID 32699268]; aristolochic acid A [PMID 33212167]; bisphenol A [PMID 25181051, 31715268]; chromium(6+) [PMID 30690063]; copper(II) sulfate [PMID 19549813]; cyclosporin A [PMID 25562108]; dicrotophos [PMID 28302478]; dorsomorphin [PMID 27188386]; leflunomide [PMID 28988120]; methylmercury chloride [PMID 28001369]; nickel atom [PMID 23195993]; ozone [PMID 32699268]; p-chloromercuribenzoic acid [PMID 26272509, 27188386]; phenylmercury acetate [PMID 26272509, 27188386]; potassium chromate [PMID 22079256, 22714537]; quercetin [PMID 21632981]; valproic acid [PMID 23179753, 24935251, 25979313, 27188386, 28001369, 29154799]; volatile organic compound [PMID 32699268].